Novak2022 - Mitotic kinase oscillation (BioModels BIOMD0000001058)

Organism: Homo sapiens
Publication: doi:10.1016/j.cub.2022.04.016
Annotated as: GO:0005737, GO:0055047

Compartments: compartment (size 1)

Species
- Cln: initial 0.1; UniProt P24867 PCL1
- ClbSt: initial 1; UniProt P30283 CLB5
- MBF: initial 0.05; UniProt P09959 SWI6; UniProt P39678 MBP1; GO:0032991; NCIT:C17207
- Nrm1t: initial 0.509; NCIT:C18527
- ClbMt: initial 1; UniProt P24869 CLB2; UniProt P00546 CDC28; GO:0032991
- Polo: initial 0.25; NCIT:C28597
- Sic1t: initial 0; CHEBI:48706
- SBF: initial 1; NCIT:C26199; GO:0032991
- Cdh1: initial 0; CHEBI:48706
- Cdc14: initial 0.1; UniProt Q00684 CDC14

Reactions
1. Transcription of Cln: (nothing) => Cln
   modifier: SBF (raises the rate)
   rate = compartment * function_1(kscln, SBF)
   GO:0009299
2. Autoregulation of Cln synthesis: Cln => (nothing)
   rate = compartment * kdcln * Cln
   GO:1902893
3. Activation by MBF of ClbS transcription: (nothing) => ClbSt
   rate = compartment * function_2(ksclbs, MBFa)
   NCIT:C17554
4. Degradation of ClbS: ClbSt => (nothing)
   modifier: Cdh1 (raises the rate)
   rate = compartment * function_3(kdclbs, kdclbs_0, Cdh1, ClbSt)
   NCIT:C61559
5. Synthesis of MBF: (nothing) => MBF
   modifier: MBF
   rate = compartment * function_15(kdiss, MBFtot, MBF)
   NCIT:C61408
6. Transcriptional repression of MBF by Nrm1t: MBF => (nothing)
   modifier: Nrm1t
   rate = compartment * function_16(kass, MBF, Nrm1t, MBFtot)
   NCIT:C17554
7. Activation of Nrm1 transcription by MBF: (nothing) => Nrm1t
   rate = compartment * function_2(ksnrm1, MBFa)
   NCIT:C17554
8. Degradation of Nrm1 by APC/C-Cdh1 complex: Nrm1t => (nothing)
   modifier: Cdh1 (raises the rate)
   rate = compartment * function_4(kdnrm1, Nrm1t, Cdh1)
   NCIT:C61559
9. Autocatalytic synthesis of ClbMt: (nothing) => ClbMt
   modifier: ClbMt
   rate = compartment * function_7(ksclbm, ClbM, n, ksclbm_0, Jclbm)
   NCIT:C61408
10. APC/C-Cdh1 dependent degradation of M-phase cyclins: ClbMt => (nothing)
   modifier: Cdh1 (raises the rate)
   rate = compartment * function_3(kdclbm, kdclbm_0, Cdh1, ClbMt)
   NCIT:C61559
11. Cdk1-dependent synthesis of Polo-kinase: (nothing) => Polo
   rate = compartment * function_2(kspolo, ClbM)
   NCIT:C61408
12. Cdh1-dependent degradation of Polo: Polo => (nothing)
   modifier: Cdh1 (raises the rate)
   rate = compartment * function_3(kdpolo, kdpolo_0, Cdh1, Polo)
   NCIT:C61559
13. Constant synthesis of Sic1: (nothing) => Sic1t
   rate = compartment * Constant_flux__irreversible(kssic)
   NCIT:C61408
14. Sic1 phosphorylation catalyzed by Clb and Cln kinases followed by Sic1 degradation: Sic1t => (nothing)
   modifier: Cln (raises the rate)
   rate = compartment * function_8(kdsic, kdsic_0, Clb, Cln, Jsic1, Sic1t)
   NCIT:C61559
15. Activation of SBF by Cln: (nothing) => SBF
   modifier: Cln
   rate = compartment * function_9(kasbf, kasbf_0, Cln, SBF, jsbf)
16. Inhibition of SBF by Cdk1: SBF => (nothing)
   rate = compartment * function_10(kisbf, ClbM, SBF, jsbf)
17. Activation of Cdh1 by Cln: (nothing) => Cdh1
   modifier: Cdc14 (raises the rate)
   rate = compartment * function_11(kacdh1, kacdh1_0, Cdc14, Cdh1, Jcdh1)
18. Inhibition of Cdh1 Cdk1: Cdh1 => (nothing)
   modifier: Cln (raises the rate)
   rate = compartment * function_12(kicdh1, Cln, kicdh1_0, Clb, Cdh1, Jcdh1)
19. Activation of Cdc14 by Cln: (nothing) => Cdc14
   modifier: Polo (raises the rate)
   rate = compartment * function_13(kacdc14, Polo, Cdc14, jcdc14)
20. Inhibition of Cdc14 by Cdk1: Cdc14 => (nothing)
   rate = compartment * function_14(kicdc14, Cdc14, jcdc14)

Rules and equations
- Clbt = ClbSt + ClbMt + ModelValue_37
- BB = Sic1t + Clbt + ModelValue_31
- Sic1Clb = 2 * Sic1t * Clbt / (BB + sqrt(BB^2 - 4 * Sic1t * Clbt))
- ClbM = (ClbMt + ModelValue_37) * (Clbt - Sic1Clb) / Clbt
- MBFa = MBF * Cln / (ModelValue_14 + Cln)
- Clb = Clbt - Sic1Clb
- ClbS = ClbSt * (Clbt - Sic1Clb) / Clbt

Functions
- function_3(k1, k2, b, substrate) = (k1 + k2 * b) * substrate
- Constant_flux__irreversible(v) = v
- function_16(kass_, MBF, NRM1t, MBFtot) = kass_ * MBF * (NRM1t - (MBFtot - MBF))
- function_4(k, substrate, modifier) = k * substrate * modifier
- function_15(kdis, MBFtot, MBF) = kdis * (MBFtot - MBF)
- function_7(k1, a, n, k2, k3) = k1 + k2 * a^n / (k3^n + a^n)
- function_8(kdsic_, kdsic, Clb, Cln, Jsic1, Sic1t) = (kdsic_ + kdsic * Clb * (Cln + Clb) / (Jsic1 + Cln + Clb)) * Sic1t
- function_2(k, param) = k * param
- function_10(kisbf, ClbM, SBF, Jsbf) = kisbf * ClbM * SBF / (Jsbf + SBF)
- function_9(kasbf_, kasbf, Cln, SBF, Jscbf) = (kasbf_ + kasbf * Cln) * (1 - SBF) / (Jscbf + 1 - SBF)
- function_13(kacdc14, Polo, Cdc14, Jcdc14) = kacdc14 * Polo * (1 - Cdc14) / (Jcdc14 + 1 - Cdc14)
- function_14(kicdc14, Cdc14, Jcdc14) = kicdc14 * Cdc14 / (Jcdc14 + Cdc14)
- function_11(kacdh1_, kacdh1, Cdc14, Cdh1, Jcdh1) = (kacdh1_ + kacdh1 * Cdc14) * (1 - Cdh1) / (Jcdh1 + 1 - Cdh1)
- function_1(k, modifier) = k * modifier
- function_12(kicdh1_, Cln, kicdh1, Clb, Cdh1, Jcdh1) = (kicdh1_ * Cln + kicdh1 * Clb) * Cdh1 / (Jcdh1 + Cdh1)

Parameters
kscln = 0.2; kdcln = 0.2; kasbf (kasbf') = 1; kasbf_0 (kasbf) = 10; kisbf = 25; jsbf = 1; ksclbs = 0.15; kdclbs (kdclbs') = 0.1; kdclbs_0 (kdclbs) = 0.05; ksnrm1 = 0.05; kdnrm1 = 0.1; MBFtot = 0.5
kass (kass') = 1; kdiss (kdiss') = 0.001; Jmbf = 0.01; ksclbm (ksclbm') = 0.01; ksclbm_0 (ksclbm) = 0.01; kdclbm (kdclbm') = 0.01; kdclbm_0 (kdclbm) = 1; Jclbm = 0.05; n = 2; kspolo = 0.01; kdpolo (kdpolo') = 0.01; kdpolo_0 (kdpolo) = 1
kacdc14 = 1; kicdc14 = 0.25; jcdc14 = 0.01; kssic (kssic') = 0.02; kdsic (kdsic') = 0.01; kdsic_0 (kdsic) = 2; Jsic1 = 0.01; Kdiss = 0.05; kacdh1 (kacdh1') = 1; kacdh1_0 (kacdh1) = 10; kicdh1 (kicdh1') = 0.2; kicdh1_0 (kicdh1) = 10
Jcdh1 = 0.01; ndClbM = 0; ModelValue_14 (Initial for Jmbf) = 0.01; ModelValue_31 (Initial for Kdiss) = 0.05; ModelValue_37 (Initial for ndClbM) = 0

Initial assignments
- ModelValue_14 = Jmbf
- ModelValue_31 = Kdiss
- ModelValue_37 = ndClbM